# SahR regulon

Organism: Granulibacter bethesdensis CGDNIH1
Source: RegPrecise 3
Regulator type: Transcription factor
Regulation mode: repressor
Size: 4 genes in 3 operons
Method: comparative genomics reconstruction; positions are relative to the first gene's start codon

Regulated operons:
Operon sahR-metH
  Site: ACATAAAGATATCTTTATGT at -41 (score 6.9)
  sahR (GbCGDNIH1_0152): Transcriptional regulator of methionine metabolism, ArsR family
  metH (GbCGDNIH1_0151): 5-methyltetrahydrofolate--homocysteine methyltransferase (EC 2.1.1.13)
Operon ahcY
  Site: ATATAAATATATCCTTATGT at -23 (score 6)
  ahcY (GbCGDNIH1_0064): Adenosylhomocysteinase (EC 3.3.1.1)
Operon metE
  Site: ACATAAAGATATATTTATAT at -330 (score 6.6)
  metE (GbCGDNIH1_0783): 5-methyltetrahydropteroyltriglutamate--homocysteine methyltransferase (EC 2.1.1.14)

Biological process: Methionine metabolism
Effector: S-adenosylhomocysteine
Regulator family: ArsR
Regulator locus tag: GbCGDNIH1_0152
Regulog: SahR - Rhodospirillales
